Relations of Homo sapiens EIF4EBP3 in Comparative Toxicogenomics Database, through Pathway Commons

EIF4EBP3 is affected by FR900359 [PMID 37730182]; Gold [PMID 27470402]; arachidonic acid [PMID 20551291]; arsenite(3-) [PMID 23974009]; atrazine [PMID 22378314, 25929836]; benzo[a]pyrene [PMID 27901495]; bis(2-ethylhexyl) phthalate [PMID 31163220]; momelotinib [PMID 27470402]; perfluorononanoic acid [PMID 32588087]; quercetin [PMID 20551291, 27470402]; sunitinib [PMID 31533062]; urethane [PMID 28818685]; valproic acid [PMID 19101580].